MNXR117140: COQ3 (gene name)

Reaction: S-adenosyl-L-homocysteine (MNXM1102167) + a ubiquinol (MNXM732273) = S-adenosyl-L-methionine (MNXM1363767) + a 3-demethyubiquinol (MNXM17195)
Not balanced or not checked.
EC numbers: 2.1.1.64 (3-demethylubiquinol 3-O-methyltransferase)

The same reaction in each source database:
- MetaCyc RXN-11758: S-adenosyl-L-methionine + a 3-demethyubiquinol => a ubiquinol + S-adenosyl-L-homocysteine + H+
- ModelSEED rxn22118 (COQ3 (gene name); 2-octaprenyl-3-methyl-5-hydroxy-6-methoxy-1,4-benzoquinone methyltransferase; 3-demethylubiquinol 3-O-methyltransferase; 5-demethylubiquinone-9 methyltransferase; Coq3 O-methyltransferase; OMHMB-methyltransferase; RXN-11758.c; S-adenosyl-L-methionine:2-octaprenyl-3-methyl-5-hydroxy-6-methoxy-1,4-benzoquinone-O-methyltransferase; S-adenosyl-L-methionine:3-hydroxy-2-methoxy-5-methyl-6-(all-trans-polyprenyl)-1,4-benzoquinol 3-O-methyltransferase; ubiG (gene name, ambiguous)): S-Adenosyl-L-methionine + Demethylated-Ubiquinols = S-Adenosyl-homocysteine + H+ + Ubiquinols
